Drug: Nefopam hydrochloride (USAN)
KEGG drug D05133
Also called: Acupan (TN)

## Properties
  Formula: C17H19NO. HCl
  Exact mass: 289.1233
  Mol weight: 289.80

## Efficacy
  Analgesic

## Classification
  Anatomical Therapeutic Chemical (ATC) classification > N NERVOUS SYSTEM > N02 ANALGESICS > N02B OTHER ANALGESICS AND ANTIPYRETICS > N02BG Other analgesics and antipyretics > N02BG06 Nefopam

## Comment
  ATC code: N02BG06
  Chemical structure group: DG00830

## Cross-references
  CAS: 23327-57-3
  PubChem: 47206858
  LigandBox: D05133
  NIKKAJI: J231.581E
